Caption: Relationship of L-serine to folate and the methionine cycle and transsulfuration pathway. 1, serine hydroxymethyltransferase; 2, methylene tetrahydrofolate reductase; 3, methionine synthase; 4, methyltransferase; 5, cystathionine β-synthase. SAH, S-adenosylhomocysteine; SAMe, S-adenosylmethionine. GSH, glutathione.
Paper: Serine Metabolism in Health and Disease and as a Conditionally Essential Amino Acid. Milan Holeček. Nutrients. 2022 May;14(9):1987. PMC9105362, F6
Pathway figure: Serine Metabolism in Health and Disease and as a Conditionally Essential Amino Acid
